Reaction: N-Hexanoyl-L-homoserine (MNXM168565) = N-(2-Oxooxolan-3-yl)hexanamide (MNXM727443) + H2O (WATER)
Mass and charge balanced.
Compounds:
- N-Hexanoyl-L-homoserine (MNXM168565; sabiorkM:29046), C10H19NO4, charge 0, SMILES CCCCCC(O)=N[C@@H](CCO)C(=O)O
- N-(2-Oxooxolan-3-yl)hexanamide (MNXM727443; chebi:181568), C10H17NO3, charge 0, SMILES CCCCCC(=O)NC1CCOC1=O
- H2O (WATER; mnx:WATER), H2O, charge 0, SMILES [H]O[H]

The same reaction in each source database:
- SABIO-RK: H2O + N-Hexanoyl-L-homoserine lactone = N-Hexanoyl-L-homoserine

Names: quorum-quenching N-acyl-homoserine lactonase
EC numbers: 3.1.1.81 (quorum-quenching N-acyl-homoserine lactonase)
Source identifiers: SABIO-RK 13607
MetaNetX MNXR132168
